Text mining of the figure suggests these Homo sapiens genes: MTOR, GATA4, CGAS, IL1R1

Caption: Examples of different pathways commonly implicated in the regulation of the SASP. The activation of these pathways converges in the activation of NF-κB, which is probably the most important pathway for the secretion of most of the inflammatory factors from the SASP. IL-1 inhibition with IL-1RA or neutralizing antibodies has shown to restrain the SASP by reducing NF-κB activation, highlighting the importance of IL-1/IL-1R1 signalling in this process. Green arrows mean stimulation, red inhibition. Image created with BioRender.
Paper: Senescent Cells in Cancer: Wanted or Unwanted Citizens. Sven E. Niklander, et al. Cells. 2021 Dec;10(12):3315. PMC8699088, F2
Pathway figure: Senescent Cells in Cancer: Wanted or Unwanted Citizens
